Organism: Bacillus subtilis 168
Source: SubtiWiki

Genes in order:
1. ythA (BSU_30710): cytochrome bd2, menaquinol oxidase (7:1 protons)
2. ythB (BSU_30720): cytochrome bd2, menaquinol oxidase (7:1 protons)
3. ytzL (BSU_30739): unknown

Operon: ythA to ytzL operon
